A KEGG ortholog group

## Pathways
- ABC transporters (map02010)

## Functional classification
- KEGG Orthology (KO) > Brite Hierarchies > Protein families: signaling and cellular processes > Transporters
- KEGG Orthology (KO) > Brite Hierarchies > Protein families: signaling and cellular processes > Antimicrobial resistance genes
- Transporters > ABC transporters, prokaryotic type > ABC-2 type and other transporters > Oleandomycin transporter
- Antimicrobial resistance genes > Gene variants > Macrolide resistance genes > Transporters

Name of this ortholog: oleandomycin transport system ATP-binding protein
KEGG ortholog K18232
Symbol: oleC4

## Cross-references
- COG: COG1131
- TC: 3.A.1.105.2

## References
- Rodriguez AM et al. Streptomyces antibioticus contains at least three oleandomycin-resistance determinants, one of which shows similarity with proteins of the ABC-transporter superfamily. Mol Microbiol 8:571-82 (1993) PMID:8326867
